2,2-bis(4-hydroxyphenyl)-1,1,1-trichloroethane
organism not stated, Comparative Toxicogenomics Database, MeSH C404910

2,2-bis(4-hydroxyphenyl)-1,1,1-trichloroethane binds to protein:
- ESR1 (PMID 14664857)

Interactions in context:
- 2,2-bis(4-hydroxyphenyl)-1,1,1-trichloroethane binds to and results in decreased activity of AR protein (PMID 11509743)
- 2,2-bis(4-hydroxyphenyl)-1,1,1-trichloroethane binds to and results in increased activity of ESR1 protein (PMID 11509743)
- 2,2-bis(4-hydroxyphenyl)-1,1,1-trichloroethane inhibits the reaction [Estradiol binds to ESR1 protein] (PMID 31289329)
- 2,2-bis(4-hydroxyphenyl)-1,1,1-trichloroethane binds to and results in decreased activity of ESR2 protein (PMID 11509743)
